Geranylgeranyl pyrophosphate synthase 6, mitochondrial (GGPP6, UniProt O22043)

Organism: Arabidopsis thaliana
EC: 2.5.1.-, 2.5.1.1, 2.5.1.29, 2.5.1.10

Reactions catalysed
Isopentenyl pyrophosphate + Dimethylallylpyrophosphate => Geranyl-PP + Pyrophosphate
Farnesyl pyrophosphate + Isopentenyl pyrophosphate => Pyrophosphate + Geranylgeranyl-PP

Function
Catalyzes the trans-addition of the three molecules of IPP onto DMAPP to form geranylgeranyl pyrophosphate.